Phosphorylase b kinase regulatory subunit alpha, liver isoform (gene PHKA2, UniProt P46019, HMDBP07766); also called Phosphorylase kinase alpha L subunit

Organism: Homo sapiens
Location: Cell membrane; Lipid-anchor; Cytoplasmic side (Potential)
General function: Involved in catalytic activity
Specific function: Phosphorylase b kinase catalyzes the phosphorylation of serine in certain substrates, including troponin I. The alpha chain may bind calmodulin
Domains: Glyco_hydro_15 (PF00723)

Associated metabolites
Calcium

Gene Ontology
Function: calmodulin binding; glucan 1,4-alpha-glucosidase activity; glucosidase activity; hydrolase activity, hydrolyzing o-glycosyl compounds; binding; catalytic activity; hydrolase activity; protein binding; hydrolase activity, acting on glycosyl bonds
Process: monosaccharide metabolic process; alcohol metabolic process; small molecule metabolic process; hexose metabolic process; carbohydrate metabolic process; primary metabolic process; metabolic process; glucose metabolic process; polysaccharide metabolic process; glycogen metabolic process

References
PMID 14702039, PMID 15489334, PMID 18669648, PMID 19690332, PMID 18691976, PMID 19369195, PMID 19413330, PMID 15772651, PMID 16565220, PMID 8226841, PMID 7847371, PMID 7549948, PMID 10330341, PMID 9600238, PMID 8518797, PMID 8733133, PMID 8733134, PMID 17689125